Possible Homo sapiens genes, matched automatically to the figure's text: MYD88, TSC1, TSC2, STAT3

Caption: The mTORC1 pathway: effect on TLR signaling cascades and modulation by bacteria. mTORC1 is activated primarily downstream of growth factor receptors (receptor tyrosine kinase) via the PI3K‐AKT‐TSC pathway or by amino acids in the cytoplasm. mTORC1 activates 4EBP1 and S6K, which promote protein translation. mTORC1 is also the main cytosolic inhibitor of autophagy. mTORC1 regulates TLR signaling via activation of MAPK and STAT3 or inhibition of NF‐κB. The mTORC1 pathway is modulated by pathogenic bacteria through the inhibition of AKT (in response to L. pneumophila) or amino acid starvation (in response to S. typhimurium). TRIF = TIR (Toll/IL‐1R) domain‐containing adapter inducing IFN‐β.
Paper: Cell‐autonomous stress responses in innate immunity. Julien Moretti, et al. J Leukoc Biol. 2017 Jan;101(1):77-86. PMC6608034, F3
Pathway figure: MTORC1 pathway: effect on TLR signaling cascades and modulation by bacteria
